PEX18 (SGD:S000001203)
Organism: Saccharomyces cerevisiae S288C
Type: Gene Ontology causal activity model

Annotated activities:
- PEX18 acts in protein import into peroxisome matrix [PMID 9864360]
- PEX18 has protein binding; input PEX7 [PMID 9864360]
Other statements:
- PEX18 (located in cytosol) [PMID 9864360]
- PEX18 (located in peroxisome) [PMID 9864360]